An enzyme

This enzyme is Transferred to 2.2.1.9 and 4.2.99.20.
EC 2.5.1.64
Class: Transferases > Transferring alkyl or aryl groups, other than methyl groups > Transferring alkyl or aryl groups, other than methyl groups (only sub-subclass identified to date)

[Comment]
- Transferred entry: 2-succinyl-6-hydroxy-2,4-cyclohexadiene-1-carboxylate synthase. The reaction that was attributed to this enzyme is now known to be catalysed by two separate enzymes: EC 2.2.1.9 (2-succinyl-5-enolpyruvyl-6-hydroxy-3-cyclohexene-1-carboxylic-acid synthase) and EC 4.2.99.20 (2-succinyl-6-hydroxy-2,4-cyclohexadiene-1-carboxylate synthase)

[History]
- EC 2.5.1.64 created 2003, deleted 2008
